Autophagy and autophagy-related pathways

Organism: Plasmodium falciparum 3D7
Source: Malaria Parasite Metabolic Pathways (MPMP)

Category: Biochemistry > Post-translational - Ubiquitin-dependent processes

Proteins in the map:
- Atg1 (EC 2.7.11.1): PF3D7_1337800 (calcium-dependent protein kinase 5, CDPK5)
- Atg11: PF3D7_0216700 (autophagy-related protein 11, putative); PF3D7_1239800 (conserved Plasmodium protein, unknown function)
- Atg12: PF3D7_1470000 (autophagy-related protein 12, putative)
- Atg13: PF3D7_1201400 (Plasmodium exported protein, unknown function)
- Atg17: PF3D7_0203000 (repetitive organellar protein, putative)
- Atg18: PF3D7_1012900 (autophagy-related protein 18)
- Atg19: PF3D7_0502000 (vacuolar protein sorting-associated protein 11, putative)
- Atg2: PF3D7_1428300 (proliferation-associated protein 2g4, putative)
- Atg22: PF3D7_0511300 (MORN repeat protein, putative)
- Atg5: PF3D7_1430400 (conserved Plasmodium protein, unknown function)
- Atg7: PF3D7_1126100 (autophagy-related protein 7, putative)
- Atg8: PF3D7_1019900 (autophagy-related protein 8)
- VPS15: PF3D7_0823000 (serine/threonine protein kinase vps15)
- VPS15 (EC 2.7.11.24): PF3D7_1431500 (mitogen-activated protein kinase 1)
- VPS34 (EC 2.7.1.137): PF3D7_0515300 (phosphatidylinositol 3-kinase)
